Nfatc3: innate immunity interactions
Curated in InnateDB. Organism: Mus musculus.

Complex of 3 interactors (physical association). anti bait coimmunoprecipitation, skeletal muscle myoblast, myoblast cell line, PMID 16260608; affinity chromatography technology, PMID 16260608
Complex of 3 interactors (physical association). chromatin immunoprecipitation assay, heart, PMID 17366632
Complex of 3 interactors (physical association; Cr2 dna). unspecified method, PMID 11907091; chromatin immunoprecipitation assay, spleen, PMID 17513763; electrophoretic mobility shift assay, B cell, lymphoma cell line, PMID 11907091; chromatin immunoprecipitation assay, b cell, spleen, PMID 17140663
Complex of 3 interactors (physical association; Dyrk3 dna). chromatin immunoprecipitation assay, erythrocyte, bone marrow, PMID 18854306; anti bait coimmunoprecipitation, erythryocyte, bone marrow, PMID 18854306
Complex of 3 interactors (physical association; Fcer2a dna). chromatin immunoprecipitation assay, spleen, PMID 17513763; chromatin immunoprecipitation assay, b cell, spleen, PMID 17140663
Complex of 3 interactors (physical association; Il2 dna). chromatin immunoprecipitation assay, B cell, spleen, PMID 17513763
Complex of 3 interactors (physical association; Spp1 dna). chromatin immunoprecipitation assay, vascular associated smooth muscle cell, aorta, PMID 19955386
Complex of 3 interactors (transcriptional regulation; Abca3 dna). chromatin immunoprecipitation assay, epithelial cell of lung, lung, PMID 16998587
Complex of 3 interactors (transcriptional regulation; Foxa1 dna). electrophoretic mobility supershift assay, epithelial cell of lung, lung, PMID 16998587
Complex of 3 interactors (transcriptional regulation; Igf1 dna). chromatin immunoprecipitation assay, skeletal muscle myoblast, myoblast cell line, PMID 17303652
Complex of 3 interactors (transcriptional regulation; Mapk14 dna). chromatin immunoprecipitation assay, pulmonary artery, PMID 19592461
Complex of 3 interactors (transcriptional regulation; Sftpb dna). chromatin immunoprecipitation assay, epithelial cell of lung, lung, PMID 16998587
Complex of 3 interactors (transcriptional regulation; Tnfsf11 dna). chromatin immunoprecipitation assay, osteoblast, osteoblast, PMID 21514407
Nfatc3 physically interacts with Ppp3ca (physical interaction). pull down, PMID 11509611